A compound

Properties
- Formula: C13H16N3O4S. Na. H2O
- Exact mass: 351.0865
- Mol weight: 351.36

Name of this compound: Sulpyrine
KEGG compound C13229
Also called: Dipyrone monohydrate; Dipyrone

Comment
- Same as: D01762

Cross-references
- CAS: 5907-38-0
- PubChem: 585973
